Possible Homo sapiens genes, matched automatically to the figure's text: PDHA1, DLD, STX8, RPS6KA3, PDHA2, PHKA2, ENO1, PDHB, DLAT, ENO3, PDHX, IRF6, ENO2, ENO4, MPG

Caption: Some metabolic pathways and pathways implicated in virulence and repair mechanisms induced in vivo compared to in vitro cultivation. The pathways were drawn according to KEGG database. Circles next to each gene display its regulation for each condition. a–i represent significantly up-regulated KEGG pathways under in vivo conditions: a Cardiolipin synthesis, b Mevalonate pathway, c Tryptophan synthesis, d Biotin synthesis, e Thiamine synthesis, f Fatty acid degradation, g Base excision repair, h Nucleotide excision repair, and i LPS synthesis. Reactivity of in vivo vs cell and cell-free cultures are always the same (except cbu0608, due to induction of mevalonate pathway in cell culture similar to in vivo, relative to cell-free culture system)
Paper: Major differential gene regulation in Coxiella burnetii between in vivo and in vitro cultivation models. Runa Kuley, et al. BMC Genomics. 2015;16:953. PMC4647677, Fig. 5
Pathway figure: Some metabolic pathways and pathways implicated in virulence and repair mechanisms induced in vivo compared to in vitro cultivation
